S-adenosylmethioninamine biosynthesis in Moorella thermoacetica (strain ATCC 39073 / JCM 9320)

Class: Amine and polyamine biosynthesis

Sub-pathway: S-adenosylmethioninamine from S-adenosyl-L-methionine
Step 1 of 1: S-adenosylmethionine decarboxylase proenzyme, gene speH (Moth_1282), UniProt Q2RIZ3, EC 4.1.1.50
  S-adenosyl-L-methionine + H(+) = S-adenosyl 3-(methylsulfanyl)propylamine + CO2 [RHEA:15981]
  Cofactors: pyruvate
  Evidence for the pathway: by sequence model
